A compound

Properties
  Formula: C23H26N4O8
  Exact mass: 486.1751
  Mol weight: 486.47

Reactions
  this compound + 4 Reduced ferredoxin + 4 H+ + 2 Oxygen <=> Nocardicin A + 4 Oxidized ferredoxin + 3 H2O (R10882, EC 1.14.15.43, 1.14.13.-)
  Isonocardicin C <=> this compound (R10883, EC 5.1.1.14)
  this compound + 2 Reduced ferredoxin + Oxygen + 2 H+ <=> 2'-N-Hydroxynocardicin C + 2 Oxidized ferredoxin + H2O (R13423, EC 1.14.15.43)

Pathways
  Monobactam biosynthesis (map00261)
  Metabolic pathways (map01100)
  Biosynthesis of secondary metabolites (map01110)

Modules
  Nocardicin A biosynthesis, L-pHPG + arginine + serine => nocardicin A (M00736)

The compound described above: Nocardicin C
KEGG compound C17351

Cross-references
  CAS: 59511-12-5
  PubChem: 96023704
  ChEBI: 81021
  J-GLOBAL: J12.900C
